Biomass production in Cereibacter sphaeroides
Subsystem of Imam2013 - Metabolic network in Rhodobacter sphaeroides (iRsp1140) (BioModels MODEL1304240000), a genome-scale metabolic model of Cereibacter sphaeroides. It holds 2 reactions.

reaction | equation | compartment | EC | gene rule | PMID
Biomass (Photo) | 53.6466 ATP + 0.831653 L-Alanyl-tRNA + 0.437777 L-Arginyl-tRNA(Arg) + 0.144503 L-Asparaginyl-tRNA(Asn) + 0.339612 L-Aspartyl-tRNA(Asp) + 0.0725563 L-Cysteinyl-tRNA(Cys) + 0.162794 L-Glutamyl-tRNA(Glu) + 0.407291 Glutaminyl-tRNA + 0.562159 Glycyl-tRNA(Gly) + 0.138406 L-Histidyl-tRNA(His) + 0.295103 L-Isoleucyl-tRNA(Ile) + 0.55972 L-Leucyl-tRNA + 0.169501 L-Lysyl-tRNA + 0.160965 L-Methionyl-tRNA + 0.207304 L-Phenylalanyl-tRNA(Phe) + 0.329247 L-Prolyl-tRNA(Pro) + 0.278031 L-Seryl-tRNA(Ser) + 0.318272 L-Threonyl-tRNA(Thr) + 0.0640202 L-Tryptophanyl-tRNA(Trp) + 0.122553 L-Tyrosyl-tRNA(Tyr) + 0.459726 L-Valyl-tRNA(Val) + 0.063116 GTP + 0.0612705 CTP + 0.029528 UTP + 0.010573 dATP + 0.0105867 dGTP + 0.0234682 dCTP + 0.0236595 dTTP + 0.0274 [GlcNAc-(1->4)-Mur2Ac(oyl-L-Ala-g-D-Glu-A2pm-D-Ala-D-Ala)]n- + 0.00834 LPS + 0.08905 Phosphatidylethanolamine + 0.100182 Phosphatidylglycerol + 0.044525 Phosphatidylcholine + 0.002783 Cardiolipin + 0.027828 Sulfoquinovosyldiacylglycerol + 0.00317621 Bacteriochlorophylla + 0.00142908 Spheroidene + 0.00214 NAD + 5e-05 NADH + 0.000129 NADP + 0.000398 NADPH + 3e-06 Succinyl-CoA + 5e-05 Acetyl-CoA + 5.9e-05 CoA + 1e-05 FAD + 0.049752 5-Methyltetrahydrofolate + 0.000995 AMP + 0.00299 D-Glucose1-phosphate + 0.03483 Putrescine + 0.00697 Spermidine + 5.9e-05 S-Adenosyl-L-methionine + 5.9e-05 Thiamindiphosphate + 5.9e-05 HemeO + 5.9e-05 Riboflavin + 5.9e-05 di-trans,poly-cis-Undecaprenyldiphosphate + 5.9e-05 2-Octaprenylphenol + 5.9e-05 Glutathione + 5.9e-05 Biotinyl-5'-AMP -> 53.6157 ADP + 53.6157 Orthophosphate + 53.6157 H2O + 53.6157 H + 0.28447 Diphosphate + 0.831653 tRNA(Ala) + 0.437777 tRNA(Arg) + 0.144503 tRNA(Asn) + 0.339612 tRNA(Asp) + 0.0725563 tRNA(Cys) + 0.162794 tRNA(Glu) + 0.407291 tRNA(Gln) + 0.562159 tRNA(Gly) + 0.138406 tRNA(His) + 0.295103 tRNA(Ile) + 0.55972 tRNA(Leu) + 0.169501 tRNA(Lys) + 0.160965 tRNA(Met) + 0.207304 tRNA(Phe) + 0.329247 tRNA(Pro) + 0.278031 tRNA(Ser) + 0.318272 tRNA(Thr) + 0.0640202 tRNA(Trp) + 0.122553 tRNA(Tyr) + 0.459726 tRNA(Val) | cytosol | - | - | -
Biomass (Aero) | 48.8796 ATP + 0.817579 L-Alanyl-tRNA + 0.430368 L-Arginyl-tRNA(Arg) + 0.142057 L-Asparaginyl-tRNA(Asn) + 0.333865 L-Aspartyl-tRNA(Asp) + 0.0713284 L-Cysteinyl-tRNA(Cys) + 0.160039 L-Glutamyl-tRNA(Glu) + 0.400398 Glutaminyl-tRNA + 0.552645 Glycyl-tRNA(Gly) + 0.136063 L-Histidyl-tRNA(His) + 0.290109 L-Isoleucyl-tRNA(Ile) + 0.550248 L-Leucyl-tRNA + 0.166633 L-Lysyl-tRNA + 0.158241 L-Methionyl-tRNA + 0.203795 L-Phenylalanyl-tRNA(Phe) + 0.323675 L-Prolyl-tRNA(Pro) + 0.273326 L-Seryl-tRNA(Ser) + 0.312886 L-Threonyl-tRNA(Thr) + 0.0629368 L-Tryptophanyl-tRNA(Trp) + 0.120479 L-Tyrosyl-tRNA(Tyr) + 0.451946 L-Valyl-tRNA(Val) + 0.0934719 GTP + 0.0907388 CTP + 0.0437295 UTP + 0.0185403 dATP + 0.0185643 dGTP + 0.0411528 dCTP + 0.0414882 dTTP + 0.0274 [GlcNAc-(1->4)-Mur2Ac(oyl-L-Ala-g-D-Glu-A2pm-D-Ala-D-Ala)]n- + 0.00834 LPS + 0.077027 Phosphatidylethanolamine + 0.086655 Phosphatidylglycerol + 0.038513 Phosphatidylcholine + 0.002407 Cardiolipin + 0.024071 Sulfoquinovosyldiacylglycerol + 6.76934e-05 Spheroidenone + 0.00214 NAD + 5e-05 NADH + 0.000129 NADP + 0.000398 NADPH + 3e-06 Succinyl-CoA + 5e-05 Acetyl-CoA + 5.9e-05 CoA + 1e-05 FAD + 0.049752 5-Methyltetrahydrofolate + 0.000995 AMP + 0.00299 D-Glucose1-phosphate + 0.03483 Putrescine + 0.00697 Spermidine + 5.9e-05 S-Adenosyl-L-methionine + 5.9e-05 Thiamindiphosphate + 5.9e-05 Pyridoxalphosphate + 5.9e-05 HemeO + 5.9e-05 Riboflavin + 5.9e-05 di-trans,poly-cis-Undecaprenyldiphosphate + 5.9e-05 Ubiquinone + 5.9e-05 Glutathione + 5.9e-05 Biotinyl-5'-AMP -> 48.8341 ADP + 48.8341 Orthophosphate + 48.8341 H2O + 48.8341 H + 0.28447 Diphosphate + 0.817579 tRNA(Ala) + 0.430368 tRNA(Arg) + 0.142057 tRNA(Asn) + 0.333865 tRNA(Asp) + 0.0713284 tRNA(Cys) + 0.160039 tRNA(Glu) + 0.400398 tRNA(Gln) + 0.552645 tRNA(Gly) + 0.136063 tRNA(His) + 0.290109 tRNA(Ile) + 0.550248 tRNA(Leu) + 0.166633 tRNA(Lys) + 0.158241 tRNA(Met) + 0.203795 tRNA(Phe) + 0.323675 tRNA(Pro) + 0.273326 tRNA(Ser) + 0.312886 tRNA(Thr) + 0.0629368 tRNA(Trp) + 0.120479 tRNA(Tyr) + 0.451946 tRNA(Val) | cytosol | - | - | -